Verapamil
Bos taurus, Comparative Toxicogenomics Database, MeSH D014700

Verapamil results in decreased activity of protein:
- ABCB1, ABCC1 (PMID 15666293)

Verapamil results in decreased susceptibility to protein:
- IL1B (PMID 8595929)

Interactions in context:
- Verapamil inhibits the reaction [8-Bromo Cyclic Adenosine Monophosphate results in increased expression of PENK mRNA] (PMID 2435729)
- Verapamil inhibits the reaction [Colforsin results in increased expression of PENK mRNA] (PMID 2435729)
- Verapamil inhibits the reaction [TNF protein results in increased export of Digoxin] (PMID 21104926)

Effects on cell and tissue processes:
- Verapamil inhibits the reaction [TNF protein results in decreased transepithelial transport], in Mammary Glands, Animal, Epithelial Cells, Cells, Cultured (PMID 21104926)
